Target: LARS1
Organism: Homo sapiens
Identifier: Q9P2J5
Protein name: Leucine--tRNA ligase, cytoplasmic

Regulation collected from pathway and interaction resources:
LRRK2 (Leucine-rich repeat serine/threonine-protein kinase 2) inhibits LARS1 [PhosphoSite, SIGNOR; PMID 30411383]
AR (Androgen receptor) regulates transcription of LARS1 [HTRIdb; PMID 20610535]
ATF4 (Cyclic AMP-dependent transcription factor ATF-4) induces transcription of LARS1 [ReMap, SIGNOR, DoRothEA confidence D; PMID 33384352]
FOXP3 (Forkhead box protein P3) regulates transcription of LARS1 [HTRIdb; PMID 20554955]
Phosphorylation at Thr293 by LRRK2 [PhosphoSite, SIGNOR; PMID 30411383]
Binding partners, no direction known: RARS1 [HINT, IntAct; PMID 16055448, 33961781]

Intercellular roles and location: intracellular